MNXR103836: RE3230

Reaction: 3-oxo-(13Z)-docosenoyl-CoA + H(+) + NADPH = 3(S)-hydroxy-13cis-docosenoyl-CoA + NADP(+)
Mass and charge balanced.
Compounds:
- 3-oxo-(13Z)-docosenoyl-CoA (MNXM145938; chebi:74070), C43H70N7O18P3S, charge -4, SMILES CCCCCCCC/C=C\CCCCCCCCCC(=O)CC(=O)SCCNC(=O)CCNC(=O)[C@H](O)C(C)(C)COP(=O)([O-])OP(=O)([O-])OC[C@H]1O[C@@H](N2C=NC3=C2N=CN=C3N)[C@H](O)[C@@H]1OP(=O)([O-])[O-]
- H(+) (MNXM1; mnx:PROTON), H, charge 1, SMILES [H+]
- NADPH (MNXM738702; chebi:57783), C21H26N7O17P3, charge -4, SMILES NC(=O)C1=CN([C@@H]2O[C@H](COP(=O)([O-])OP(=O)([O-])OC[C@H]3O[C@@H](N4C=NC5=C4N=CN=C5N)[C@H](OP(=O)([O-])[O-])[C@@H]3O)[C@@H](O)[C@H]2O)C=CC1
- 3(S)-hydroxy-13cis-docosenoyl-CoA (MNXM163173; biggM:CE5153), C43H72N7O18P3S, charge -4, SMILES CCCCCCCCC=CCCCCCCCCCC(O)CC(=O)SCCNC(=O)CCNC(=O)C(O)C(C)(C)COP(=O)([O-])OP(=O)([O-])OCC1O[C@H](N2C=NC3=C2N=CN=C3N)C(O)C1OP(=O)([O-])[O-]
- NADP(+) (MNXM5; chebi:58349), C21H25N7O17P3, charge -3, SMILES NC(=O)C1=CC=C[N+]([C@@H]2O[C@H](COP(=O)([O-])OP(=O)([O-])OC[C@H]3O[C@@H](N4C=NC5=C4N=CN=C5N)[C@H](OP(=O)([O-])[O-])[C@@H]3O)[C@@H](O)[C@H]2O)=C1

The same reaction in each source database:
- BiGG RE3230C (RE3230): Nicotinamide adenine dinucleotide phosphate + 3(S)-hydroxy-13cis-docosenoyl-CoA = H+ + Nicotinamide adenine dinucleotide phosphate - reduced + 3-oxo-13cis-docosenoyl-CoA
- BiGG RE3230R (RE3230): Nicotinamide adenine dinucleotide phosphate + 3(S)-hydroxy-13cis-docosenoyl-CoA = H+ + Nicotinamide adenine dinucleotide phosphate - reduced + 3-oxo-13cis-docosenoyl-CoA
- VMH RE3230C: h + Nicotinamide adenine dinucleotide phosphate - reduced + 3-oxo-13cis-docosenoyl-CoA => Nicotinamide adenine dinucleotide phosphate + 3(S)-hydroxy-13cis-docosenoyl-CoA
- VMH RE3230R: h + Nicotinamide adenine dinucleotide phosphate - reduced + 3-oxo-13cis-docosenoyl-CoA => Nicotinamide adenine dinucleotide phosphate + 3(S)-hydroxy-13cis-docosenoyl-CoA
